N-Methylpelletierine (cpd03694) in ModelSEED biochemistry

formula C9H18NO, charge 1, mass 155.0; SMILES CC(=O)CC1CCCC[NH+]1C; InChIKey TYHJMEIBGDDCPA-UHFFFAOYSA-O

KEGG C06184

Consumed in:
- N-Methylpelletierine => Pelletierine (rxn03480)
- N-Methylpelletierine <=> 2 H+ + Pseudopelletierine (rxn12075)